A drug

[Properties]
- Formula: C18H20N2S. HCl
- Exact mass: 332.1114
- Mol weight: 332.89

[Efficacy]
- Antipruritic

[Targets]
- HRH1

[Pathways of the targets]
- Neuroactive ligand-receptor interaction (hsa04080)
- Inflammatory mediator regulation of TRP channels (hsa04750)

The drug described above: Methdilazine hydrochloride (USP)
KEGG drug D04980
Also called: Tacaryl hydrochloride (TN)

[Classification]
- Anatomical Therapeutic Chemical (ATC) classification > R RESPIRATORY SYSTEM > R06 ANTIHISTAMINES FOR SYSTEMIC USE > R06A ANTIHISTAMINES FOR SYSTEMIC USE > R06AD Phenothiazine derivatives > R06AD04 Methdilazine
- Risk category of Japanese OTC drugs > Second-class OTC drugs > Inorganic and organic chemicals > Methdilazine
- Target-based classification of drugs > G Protein-coupled receptors > Rhodopsin family > Histamine > HRH1

[Comment]
- Phenothiazine derivative
- ATC code: R06AD04
- Chemical structure group: DG01103

[Cross-references]
- CAS: 1229-35-2
- PubChem: 47206711
- LigandBox: D04980
- NIKKAJI: J349.696A
